Organism: Arabidopsis thaliana
Source: PlantGSEA

Genes (29):
AGT3, AT1G05340, AT1G09500, AT1G15410, AT1G27200, AT2G41190, CBF1, CBF4, CHI, COR47, DREB1A, DREB2A, ERD7, FMO GS-OX4, GER1, GER3, HB-12, HB-7, HIS1-3, HSPRO2, LEA14, LEA4-5, LTI78, PP2CA, RAB18,
RD26, TSPO, UCP5, XTH4

Gene set: JUENGER_QPCR-STUDY_STRESS-GENE_DIFF
DIFF_Results of QPCR studies of candidate stress genes in soil-drying experiments including response predicted a priori from literature, P-values from factorial anova, and correspondence with results form our array studies. (Table 2 PubmedID:20302603)
Collection: Literature
